N-acetylneuraminate degradation in Klebsiella aerogenes (Enterobacter aerogenes)

Class: Amino-sugar metabolism

Sub-pathway: D-fructose 6-phosphate from N-acetylneuraminate
Step 3 of 5: N-acetylmannosamine-6-phosphate 2-epimerase, gene nanE, UniProt Q939I2, EC 5.1.3.9
  an N-acyl-D-mannosamine 6-phosphate => an N-acyl-D-glucosamine 6-phosphate [RHEA:23932]
  aldehydo-N-acetyl-D-mannosamine 6-phosphate => N-acetyl-D-glucosamine 6-phosphate [RHEA:25257]
  Function: Epimerase involved in the degradation of sialic acid. Converts N-acetylmannosamine-6-phosphate (ManNAc-6-P) to N-acetylglucosamine-6-phosphate (GlcNAc-6-P).
  Evidence for the pathway: by sequence model
